EC 1.2.3.1: aldehyde oxidase (BRENDA) (part 5 of 10)
Reaction: an aldehyde + H2O + O2 = a carboxylate + H2O2
Inhibitors (-) in Cavia porcellus: N-[2-(methylthio)-3-phenyl-3,4-dihydroquinazolin-6-yl]benzamide (comparison with inhibition of xanthine oxidase) [Al-Omar 2005a]; chlorpromazine (0.1 mM, about 95% inhibition) [Al-Omar 2005b]; menadione (0.1 mM, about 95% inhibition) [Al-Omar 2005b]; scopoletin (moderate inhibition, effect on superoxide anion formation is more pronounced than effect on hydrogen peroxide formation or substrate oxidation) [Al-Omar 2005b]; 2-Hydroxy-1,4-naphthoquinone (specific inhibitor of enzyme in vitro, 50% inhibition of phenanthridine oxidation at 0.0093 mM) [Al-Omar 2005c]; allopurinol [Al-Omar 2005d]; quinolinic acid (competitive) [Al-Omar 2005d]; isovanillin [Rashidi 2007]; (+)-catechin [Pirouzpanah 2009]; (-)-epicatechin [Pirouzpanah 2009]; hesperetin [Pirouzpanah 2009]; menadione (inhibitory versus substrates vanillin and phenanthridine, activating versus substrate xanthine) [Pirouzpanah 2009]; oxidation of vanillin is more sensitive to inhibition by flavonoids than that of phenanthridine. A rather plan structure is essential for a potent inhibitory effect and substitution by sugar moieties reduces the inhibitory effects [Pirouzpanah 2009]; morin [Pirouzpanah 2009]; myricetin (inhibition of both aldehyde oxidase and xanthine oxidase) [Pirouzpanah 2009]; naringenin [Pirouzpanah 2009]; quercetin (inhibition of both aldehyde oxidase and xanthine oxidase) [Pirouzpanah 2009]; taxifolin [Pirouzpanah 2009]; ellagic acid (noncompetitive) [Siah 2016]; menadione (noncompetitive) [Siah 2016]
Ki in Cavia porcellus: 0.00016 mM for 3,4-Dihydroxybenzaldehyde (37°C, pH 7.0, inhibition of 2-hydroxybenzaldehyde oxidation) [Panoutsopoulos 2004a]; 0.00066 mM for 3-Hydroxy-4-methoxybenzaldehyde (37°C, pH 7.0, inhibition of 2-hydroxybenzaldehyde oxidation) [Panoutsopoulos 2004a]; 0.0004 mM for quercetin (pH 7.0, 37°C, substrate benzaldehyde) [Saieed 2006]; 0.0005 mM for quercetin (pH 7.0, 37°C, substrate vanillin) [Saieed 2006]; 0.00092 mM for rutin (pH 7.0, 37°C, substrate vanillin) [Saieed 2006]; 0.001 mM for rutin (pH 7.0, 37°C, substrate benzaldehyde) [Saieed 2006]; 0.0017 mM for quercetin (pH 7.0, 37°C, substrate phenanthridine) [Saieed 2006]; 0.103 mM for 6-nitro-3-phenyl-3,4-dihydroquinazoline-2-thiol (37°C) [Al-Omar 2005a]; 0.105 mM for 3-ethyl-6-nitro-3,4-dihydroquinazoline-2-thiol (37°C) [Al-Omar 2005a]; 0.109 mM for 3-benzyl-2-(methylthio)-6-nitro-3,4-dihydroquinazoline (37°C) [Al-Omar 2005a]; 0.113 mM for 2-(methylthio)-6-nitro-3-phenyl-3,4-dihydroquinazoline (37°C) [Al-Omar 2005a]; 0.136 mM for 3-benzyl-2-(methylthio)-3,4-dihydroquinazolin-6-amine (37°C) [Al-Omar 2005a]; 0.142 mM for 3-ethyl-2-(methylthio)-6-nitro-3,4-dihydroquinazoline (37°C) [Al-Omar 2005a]; 0.148 mM for 2-(methylthio)-3-phenyl-3,4-dihydroquinazolin-6-amine (37°C) [Al-Omar 2005a]; 0.184 mM for 3-benzyl-6-nitro-3,4-dihydroquinazoline-2-thiol (37°C) [Al-Omar 2005a]; 0.295 mM for N-[(1E)-(3,4-dimethoxyphenyl)methylene]-2-(methylthio)-3-phenyl-3,4-dihydroquinazolin-6-amine (37°C) [Al-Omar 2005a]; 0.31 mM for N-[(1E)-(4-methoxyphenyl)methylene]-2-(methylthio)-3-phenyl-3,4-dihydroquinazolin-6-amine (37°C) [Al-Omar 2005a]; 0.31 mM for N-[(1E)-(4-methoxyphenyl)methylene]-2-(methylthio)-3-benzyl-3,4-dihydroquinazolin-6-amine (37°C) [Al-Omar 2005a]; 0.37 mM for N-[(1E)-(3,4-dimethoxyphenyl)methylene]-2-(methylthio)-3-benzyl-3,4-dihydroquinazolin-6-amine (37°C) [Al-Omar 2005a]; 0.4 mM for N-[(1E)-(3,4,5-trimethoxyphenyl)methylene]-2-(methylthio)-3-benzyl-3,4-dihydroquinazolin-6-amine (37°C) [Al-Omar 2005a]; 0.425 mM for 3,4,5-trimethoxy-N-[2-(methylthio)-3-benzyl-3,4-dihydroquinazolin-6-yl]benzamide (37°C) [Al-Omar 2005a]; 0.43 mM for 3,4,5-trimethoxy-N-[2-(methylthio)-3-phenyl-3,4-dihydroquinazolin-6-yl]benzamide (37°C) [Al-Omar 2005a]; 0.435 mM for N-[(1E)-(3,4,5-trimethoxyphenyl)methylene]-2-(methylthio)-3-phenyl-3,4-dihydroquinazolin-6-amine (37°C) [Al-Omar 2005a]; 0.445 mM for 4-methoxy-N-[2-(methylthio)-3-benzyl-3,4-dihydroquinazolin-6-yl]benzamide (37°C) [Al-Omar 2005a]; 0.45 mM for 4-methoxy-N-[2-(methylthio)-3-phenyl-3,4-dihydroquinazolin-6-yl]benzamide (37°C) [Al-Omar 2005a]
Ki in Cavia porcellus: 0.46 mM for 4-methyl-N-[2-(methylthio)-3-benzyl-3,4-dihydroquinazolin-6-yl]benzamide (37°C) [Al-Omar 2005a]; 0.505 mM for N-[2-(methylthio)-3-phenyl-3,4-dihydroquinazolin-6-yl]benzamide (37°C) [Al-Omar 2005a]; 0.505 mM for 4-methyl-N-[2-(methylthio)-3-phenyl-3,4-dihydroquinazolin-6-yl]benzamide (37°C) [Al-Omar 2005a]; 0.51 mM for 3,4-dimethoxy-N-[2-(methylthio)-3-benzyl-3,4-dihydroquinazolin-6-yl]benzamide (37°C) [Al-Omar 2005a]; 0.52 mM for 4-bromo-N-[2-(methylthio)-3-phenyl-3,4-dihydroquinazolin-6-yl]benzenesulfonamide (37°C) [Al-Omar 2005a]; 0.53 mM for 1-benzyl-3-[2-(methylthio)-3-phenyl-3,4-dihydroquinazolin-6-yl]thiourea (37°C) [Al-Omar 2005a]; 0.55 mM for 3,4-dimethoxy-N-[2-(methylthio)-3-phenyl-3,4-dihydroquinazolin-6-yl]benzamide (37°C) [Al-Omar 2005a]; 0.086 mM for chlorpromazine (substrate indole-3-aldehyde, pH 7.0, 37°C) [Al-Omar 2005d]; 0.086 mM for quinolinic acid (substrate phthalazine, pH 7.0, 37°C) [Al-Omar 2005d]; 0.0045 mM for ellagic acid (pH 7.0, 25°C) [Siah 2016]; 0.0072 mM for menadione (pH 7.0, 25°C) [Siah 2016]
IC50 in Cavia porcellus: 0.0004 mM for quercetin (substrate vanillin, pH 7.0, 37°C) [Pirouzpanah 2009]; 0.0004 mM for menadione (substrate vanillin, pH 7.0, 37°C) [Pirouzpanah 2009]; 0.0004 mM for myricetin (substrate vanillin, pH 7.0, 37°C) [Pirouzpanah 2009]; 0.0004 mM for myricetin (substrate xanthine, pH 7.0, 37°C) [Pirouzpanah 2009]; 0.0007 mM for quercetin (substrate phenanthridine, pH 7.0, 37°C) [Pirouzpanah 2009]; 0.0007 mM for quercetin (substrate xanthine, pH 7.0, 37°C) [Pirouzpanah 2009]; 0.0019 mM for menadione (substrate phenanthridine, pH 7.0, 37°C) [Pirouzpanah 2009]; 0.0021 mM for myricetin (substrate phenanthridine, pH 7.0, 37°C) [Pirouzpanah 2009]; 0.0025 mM for (+)-catechin (substrate vanillin, pH 7.0, 37°C) [Pirouzpanah 2009]; 0.0034 mM for naringenin (substrate vanillin, pH 7.0, 37°C) [Pirouzpanah 2009]; 0.0037 mM for morin (substrate vanillin, pH 7.0, 37°C) [Pirouzpanah 2009]; 0.0041 mM for taxifolin (substrate vanillin, pH 7.0, 37°C) [Pirouzpanah 2009]; 0.0043 mM for hesperetin (substrate vanillin, pH 7.0, 37°C) [Pirouzpanah 2009]; 0.0057 mM for (-)-epicatechin (substrate vanillin, pH 7.0, 37°C) [Pirouzpanah 2009]; 0.0061 mM for (-)-epicatechin (substrate phenanthridine, pH 7.0, 37°C) [Pirouzpanah 2009]; 0.0061 mM for (+)-catechin (substrate phenanthridine, pH 7.0, 37°C) [Pirouzpanah 2009]; 0.0069 mM for morin (substrate xanthine, pH 7.0, 37°C) [Pirouzpanah 2009]; 0.0088 mM for naringenin (substrate phenanthridine, pH 7.0, 37°C) [Pirouzpanah 2009]; 0.0098 mM for hesperetin (substrate phenanthridine, pH 7.0, 37°C) [Pirouzpanah 2009]; 0.0147 mM for taxifolin (substrate phenanthridine, pH 7.0, 37°C) [Pirouzpanah 2009]; 0.0251 mM for naringenin (substrate xanthine, pH 7.0, 37°C) [Pirouzpanah 2009]; 0.0266 mM for hesperetin (substrate xanthine, pH 7.0, 37°C) [Pirouzpanah 2009]; 0.0285 mM for taxifolin (substrate xanthine, pH 7.0, 37°C) [Pirouzpanah 2009]; 0.0301 mM for morin (substrate phenanthridine, pH 7.0, 37°C) [Pirouzpanah 2009]; 0.0592 mM for (-)-epicatechin (substrate xanthine, pH 7.0, 37°C) [Pirouzpanah 2009]; 0.0709 mM for (+)-catechin (substrate xanthine, pH 7.0, 37°C) [Pirouzpanah 2009]; 0.0145 mM for ellagic acid (pH 7.0, 25°C) [Siah 2016]; 0.0315 mM for menadione (pH 7.0, 25°C) [Siah 2016]
KM in Cavia porcellus: 0.002 mM for methylene blue (as electron acceptor under aerobic conditions) [Yoshihara 1986]; 0.007 mM for 2,6-dichlorophenolindophenol (as electron acceptor under aerobic conditions) [Yoshihara 1986]; 0.02 mM for diphenylsulfoxide (as electron acceptor under anaerobic conditions) [Yoshihara 1986]; 0.03 mM for ferricyanide (as electron acceptor under aerobic conditions) [Yoshihara 1986]; 1.65 mM for 2-hydroxypyrimidine [Badwey 1981]; 0.004 mM for 2-Methoxybenzaldehyde (37°C, pH 7.0) [Panoutsopoulos 2004a]; 0.005 mM for 3-Hydroxybenzaldehyde (37°C, pH 7.0) [Panoutsopoulos 2004a]; 0.008 mM for 4-hydroxybenzaldehyde (37°C, pH 7.0) [Panoutsopoulos 2004a]; 0.019 mM for benzaldehyde (37°C, pH 7.0) [Panoutsopoulos 2004a]; 0.019 mM for 3,4-dimethoxybenzaldehyde (37°C, pH 7.0) [Panoutsopoulos 2004a]; 0.02 mM for 3-Methoxybenzaldehyde (37°C, pH 7.0) [Panoutsopoulos 2004a]; 0.02 mM for 2-Hydroxybenzaldehyde (37°C, pH 7.0) [Panoutsopoulos 2004a]; 0.029 mM for 3-Methoxy-4-hydroxybenzaldehyde (37°C, pH 7.0) [Panoutsopoulos 2004a]; 0.0165 mM for benzaldehyde (pH 7.8, determined according to Eadie-Hofstee) [Kadam 2008]; 0.0178 mM for benzaldehyde (pH 7.8, determined according to Lineweaver-Burk) [Kadam 2008]; 0.0191 mM for benzaldehyde (pH 7.8, determined according to Hanes) [Kadam 2008]; 0.0226 mM for phenanthridine (pH 7.0, 25°C) [Siah 2016]
Specific activity in Cavia porcellus: 0.0078 µmol/min/mg (sulfoxide reductase activity) [Yoshihara 1985]; 0.0094 µmol/min/mg [Yoshihara 1985]; 0.613 µmol/min/mg (pH 7.8) [Kadam 2008]
Localisation in Cavia porcellus: cytosol [Sugihara 1999, Tatsumi 1987, Yoshihara 1985, Kitamura 1984a, Tatsumi 1983]
Source tissue in Cavia porcellus: liver [Sugihara 1999, Tatsumi 1987, Yoshihara 1986, Yoshihara 1985, Kitamura 1984a, Taylor 1984, Tatsumi 1983, Panoutsopoulos 2004a, Panoutsopoulos 2004b, Al-Omar 2005c, Al-Omar 2005d, Rashidi 2007, Kadam 2008, Pirouzpanah 2009, Siah 2016]; granulocyte [Badwey 1981]; liver (partial purification of enzyme) [Saieed 2006]; liver (partially purified) [Al-Omar 2005a]; liver (partial purification) [Al-Omar 2005b]
Subunits in Cavia porcellus: dimer (alpha2, 2 * 148000, SDS-PAGE) [Yoshihara 1985]
Molecular weight in Cavia porcellus: 300000 Da (PAGE) [Yoshihara 1986]; 148000 Da (alpha2, 2 * 148000, SDS-PAGE) [Yoshihara 1985]; 300000 Da (gel filtration) [Yoshihara 1985]
pH optimum in Cavia porcellus: 7.4 [Yoshihara 1985, Kitamura 1984a]
Temperature optimum in Cavia porcellus: 37 °C [Yoshihara 1985, Kitamura 1984a, Badwey 1981]
Storage in Cavia porcellus: -20°C, 1 month, 100% activity retained [Badwey 1981]
Purification in Cavia porcellus: partial purification [Badwey 1981]; ammonium sulfate precipitation [Panoutsopoulos 2004a]; partially purified [Panoutsopoulos 2004b]; partial [Pirouzpanah 2009]
Names used in Cavia porcellus: AO [Yoshihara 1986]

Protein in Oryctolagus cuniculus: studied in [Sugihara 1999, BRENDA reference 390380, Stell 1989, Tatsumi 1987, Banks 1986a, Banks 1986b, Tatsumi 1986, Hall 1986, Thomas 1985, Angelino 1985, Kitamura 1984a, Kitamura 1984b, Taylor 1984, Tatsumi 1983, Gormley 1983, Barber 1982, Brandänge 1979, Romeo 1974, Felsted 1973, Massey 1973, Krenitsky 1972, Arneson 1970, Rajagopalan 1968, Loo 1967, Dick 2005]; studied in [Honda 2006, Kadam 2008, Fukiya 2010]; rabbit [Huang 1999, Tomita 1993]; AOX1 (P80456) [Garattini 2008, Graessler 2007]; AOX1 (P80456) (New Zealand rabbit) [Rashidi 2013]; Aox1 (O54754) [Choughule 2015]
Natural substrates and products in Oryctolagus cuniculus: 3 brimonidine + 4 H2O + 4 O2 -> 2-oxobrimonidine + 3-oxobrimonidine + 2,3-dioxobrimonidine + 4 H2O2 [BRENDA reference 390380]; enzyme plays an important role in the biotransformation of drugs and xenobiotics, e.g. antiviral, antimalarial and antitumour compounds and nicotine [Banks 1986a]; retinal + O2 + H2O -> retinoate + H2O2 [Huang 1999]; 13-cis-retinal + O2 + H2O -> 13-cis-retinoate + H2O2 [Tomita 1993]; 4-hydroxypyrazolo(3,4-d)pyrimidine + O2 + H2O -> 4,6-dihydroxypyrazolo(3,4-d)pyrimidine + H2O2 (12-13% of the activity compared to purine) [Tomita 1993]; 4-hydroxypyrazolo(3,4-d)pyrimidine + O2 + H2O -> 4,6-dihydroxypyrazolo(3,4-d)pyrimidine + H2O2 (i.e. allopurinol) [Tomita 1993]; 9-cis-retinal + O2 + H2O -> 9-cis-retinoate + H2O2 [Tomita 1993]; all-trans-retinal + O2 + H2O -> all-trans-retinoate + H2O2 [Tomita 1993]; hypoxanthine + O2 + H2O -> xanthine + H2O2 (22-26% of the activity compared to purine) [Tomita 1993]; purine + O2 + H2O -> ? + H2O2 (best substrate tested) [Tomita 1993]; xanthine + O2 + H2O -> urate + H2O2 (low activity) [Tomita 1993]
Substrates and products in Oryctolagus cuniculus: 2-hydroxypyrimidine + H2O + O2 -> uracil + H2O2 [Sugihara 1999]; benzaldehyde + H2O + O2 -> benzoic acid + H2O2 [Sugihara 1999]; N1-methylnicotinamide + H2O + O2 -> N1-methyl-2-pyridone-5-carboxamide + N1-methyl-4-pyridone-3-carboxamide + H2O2 [Sugihara 1999, Felsted 1973, Massey 1973, Krenitsky 1972, Garattini 2008]; p-aminobenzamidine + H2O + O2 -> ? [Stell 1989]; (1S)-camphor oxime + H2O + 2-hydroxypyrimidine -> (1S)-camphor + (1S)-camphor imine + NH3 (other electron acceptors are N-methylnicotinamide, butyraldehyde and benzaldehyde; product: the corresponding ketimine is an intermediate) [Tatsumi 1987]; acetophenone oxime + H2O + 2-hydroxypyrimidine -> acetophenone + NH3 (other electron acceptors are N-methylnicotinamide, butyraldehyde and benzaldehyde; product: the corresponding ketimine is an intermediate) [Tatsumi 1987]; benzamidoxime + H2O + 2-hydroxypyrimidine -> benzamidine + ? (other electron acceptors are N-methylnicotinamide, butyraldehyde and benzaldehyde) [Tatsumi 1987]; salicylaldoxime + H2O + 2-hydroxypyrimidine -> salicylaldehyde + NH3 + ? (other electron acceptors are N-methylnicotinamide, butyraldehyde and benzaldehyde; product: the corresponding ketimine is an intermediate) [Tatsumi 1987]; N1-methylnicotinamide + H2O + O2 -> N1-methyl-2-pyridone-5-carboxamide + N1-methyl-4-pyridone-3-carboxamide + H2O2 (potassium ferricyanide acts as electron acceptor) [Banks 1986a, Hall 1986, Taylor 1984]; tropylium tetrafluoroborate + H2O + ferricyanide -> tropone + ? (other electron acceptors as dichloroindophenol and chromate) [Banks 1986a]; 6-methylpurine + H2O + chromate -> ? [Banks 1986b]; benzaldehyde + H2O + O2 -> benzoic acid + H2O2 (chromate as electron acceptor) [Banks 1986b]; N1-methylnicotinamide + H2O + O2 -> N1-methyl-2-pyridone-5-carboxamide + N1-methyl-4-pyridone-3-carboxamide + H2O2 (chromate as electron acceptor, reduction of chromate) [Banks 1986b]; quinoline + H2O + electron donor -> ? (chromate as electron donor) [Banks 1986b]; 1-methyl-acetylpyridine + H2O + ferricyanide -> ? [Hall 1986]; imidacloprid + H2O + O2 + N-methylnicotinamide -> nitroso-imidacloprid + amino-imidacloprid + H2O2 + ? [Hall 1986, Thomas 1985, Felsted 1973]; various unsubstituted aglycones and some ribonucleosides of various purine analogs are also substrates for this enzyme [Hall 1986]; purine derivative + H2O + ferricyanide -> oxidized purine derivative + ? (various purine derivatives are listed, this enzyme catalyzes usually a ring methine group vicinal to a ring nitrogen) [Hall 1986]
Substrates and products in Oryctolagus cuniculus: pyrazolo[3,4-d]pyrimidine + H2O + ferricyanide -> oxidized pyrazolo[3,4-d]pyrimidine + ? (various pyrazolo[3,4-d]pyrimidines are listed, this enzyme catalyzes usually a ring methine group vicinal to a ring nitrogen) [Hall 1986]; 6-ethyl-5H-dibenz(c,e)azepine + H2O + O2 -> ? (2,6-dichlorophenol-indophenol as electron acceptor) [Thomas 1985]; N1-methylnicotinamide + H2O + O2 -> N1-methyl-2-pyridone-5-carboxamide + N1-methyl-4-pyridone-3-carboxamide + H2O2 (2,6-dichlorophenol-indophenol as electron acceptor) [Thomas 1985]; 3-aminocarbonyl-1-methylpyridinium chloride + H2O + O2 -> ? [Angelino 1985]; electron donor + nicotinamide N-oxide -> nicotinamide + electron acceptor (electron donors are 2-hydroxypyrimidine, N1-methylnicotinamide, benzaldehyde or butyraldehyde) [Kitamura 1984a]; 3-(5H-dibenzo[a,d]cyclohepten-5-ylidene)-N,N-dimethyl-1-propanamine N-oxide + electron donor -> 3-(5H-dibenzo[a,d]cyclohepten-5-ylidene)-N,N-dimethyl-1-propanamine + an electron acceptor (electron donors are 2-hydroxypyrimidine, N1-methylnicotinamide, benzaldehyde or butyraldehyde under anaerobic conditions) [Kitamura 1984b]; imipramine N-oxide + electron donor -> imipramine + electron acceptor (electron donors are 2-hydroxypyrimidine, N1-methylnicotinamide, benzaldehyde or butyraldehyde under anaerobic conditions) [Kitamura 1984b]; N-methyl-5,6-benzoquinolinium + H2O + ferricyanide -> ? [Taylor 1984]; N-methylphenanthridinium + H2O + ferricyanide -> N-methyl-6-phenanthridone + ferrocyanide [Taylor 1984]; N-methylquinolinium + H2O + electron donor -> N-methyl-4-quinolone and N-methyl-2-quinolone + electron acceptor (electron donors are ferricyanide and cytochrome c) [Taylor 1984]; N-phenylquinolinium + H2O + electron donor -> N-phenyl-4-quinolone and N-phenyl-2-quinolone + electron acceptor (electron donors are ferricyanide and cytochrome c) [Taylor 1984]; quinoline + H2O + electron donor -> ? (ferricyanide and cytochrome c as electron donor) [Taylor 1984]; (+)-biotin (+)-sulfoxide methyl ester + acetaldehyde + H2O -> ? (under anaerobic conditions) [Tatsumi 1983]; cis-5-fluoro-2-methyl-1-[p-(methylsulfinyl)benzylindenyl]indene-3-acetic acid + electron acceptor + H2O -> 5-fluoro-2-methyl-1-[p-(methylthio)benzylindenyl]indene-3-acetic acid + ? (N1-methylnicotinamide and acetaldehyde as electron acceptors under anaerobic conditions) [Tatsumi 1983]; dibenzyl sulfoxide + acetaldehyde + H2O -> ? (under anaerobic conditions) [Tatsumi 1983]
Substrates and products in Oryctolagus cuniculus: diphenyl sulfoxide + acetaldehyde + H2O -> ? (under anaerobic conditions) [Tatsumi 1983]; L-methionine sulfoxide + acetaldehyde + H2O -> ? (under anaerobic conditions) [Tatsumi 1983]; phenothiazine sulfoxide + acetaldehyde + H2O -> ? (under anaerobic conditions) [Tatsumi 1983]; N1-propylnicotinamide + H2O + O2 -> N1-propyl-2-pyridone-5-carboxamide + N1-propyl-4-pyridone-3-carboxamide + H2O2 [Felsted 1973]; various imidazole, pyrazole, pyridine, pyrazine, pyrimidine, purine, quinoline and pteridine derivatives are substrates for this enzyme, preferences of substitutions are discussed [Krenitsky 1972]; N1-methylnicotinamide + H2O + O2 -> N1-methyl-2-pyridone-5-carboxamide + N1-methyl-4-pyridone-3-carboxamide + H2O2 (cytochrome c reduction under aerobic conditions) [Arneson 1970]; electron acceptors are molecular oxygen, several dyes, ferricyanide, silicomolybdate and organic nitro compounds [Rajagopalan 1968]; 6-methylthiopurine + H2O + O2 -> 6-methylthio-8-hydroxypurine + H2O2 (2,6-dichlorophenol indophenol can also act as electron acceptor) [Loo 1967]; 4-(dimethylamino)cinnamaldehyde + O2 + H2O -> 4-(dimethylamine)cinnamate + H2O2 [Huang 1999]; 2-hydroxypyrimidine + O2 + H2O -> ? + H2O2 [Tomita 1993]; N-methylnicotinamide + electron acceptor + H2O -> ? (electron acceptors i.e.: dichlorophenolindophenol, nitro blue tetrazolium, ferricyanide, diaphorase activity) [Tomita 1993]; imidacloprid + H2O + O2 -> nitroso-imidacloprid (product: without addition of an electron donor, product is nitroso-imidacloprid) [Dick 2005]; imidacloprid + H2O + O2 + N-methylnicotinamide -> nitroso-imidacloprid + amino-imidacloprid + H2O2 + ? (product: in presence of N-methylnicotinamide, ratio of amino- to nitroso-products is 10 to 269) [Dick 2005]; acetamiprid + H2O + O2 -> ? + H2O2 (i.e. (1E)-N-[(6-chloropyridin-3-yl)methyl]-N'-cyano-N-methylethanimidamide, enzyme system coupled with Drosophila nicotinic acetylcholine receptor, little inactivation of neonicotinoid insecticide substrate) [Honda 2006]; clothianidin + H2O + O2 -> ? + H2O2 (i.e. (2E)-2-[([(2-chloro-1,3-thiazol-5-yl)methyl]amino)(methylamino)methylene]-1-hydroxy-1-oxodiazanium, enzyme system coupled with Drosophila nicotinic acetylcholine receptor, strong inactivation of neonicotinoid insecticide substrate) [Honda 2006]; desmethyl-thiamethoxam + H2O + O2 -> ? + H2O2 (i.e. (4E)-3-[(2-chloro-1,3-thiazol-5-yl)methyl]-N-nitro-1,3,5-oxadiazinan-4-imine, enzyme system coupled with Drosophila nicotinic acetylcholine receptor, strong inactivation of neonicotinoid insecticide substrate) [Honda 2006]
Substrates and products in Oryctolagus cuniculus: dinotefuran + H2O + O2 -> ? + H2O2 (i.e. 1-methyl-2-nitro-3-(tetrahydrofuran-3-ylmethyl)guanidine, enzyme system coupled with Drosophila nicotinic acetylcholine receptor, strong inactivation of neonicotinoid insecticide substrate) [Honda 2006]; imidacloprid + H2O + O2 -> ? + H2O2 (i.e. (2E)-1-[(6-chloropyridin-3-yl)methyl]-N-nitroimidazolidin-2-imine, enzyme system coupled with Drosophila nicotinic acetylcholine receptor, strong inactivation of neonicotinoid insecticide substrate) [Honda 2006]; N-methylimidacloprid + H2O + O2 -> ? + H2O2 (i.e. (2E)-1-[(6-chloropyridin-3-yl)methyl]-3-methyl-N-nitroimidazolidin-2-imine, enzyme system coupled with Drosophila nicotinic acetylcholine receptor, little inactivation of neonicotinoid insecticide substrate) [Honda 2006]; nitenpyram + H2O + O2 -> ? + H2O2 (i.e. (E)-N-[(6-chloropyridin-3-yl)methyl]-N-ethyl-N'-methyl-2-nitroethylene-1,1-diamine, enzyme system coupled with Drosophila nicotinic acetylcholine receptor, partial inactivation of neonicotinoid insecticide substrate) [Honda 2006]; nithiazine + H2O + O2 -> ? + H2O2 (i.e. (2Z)-2-(nitromethylene)-1,3-thiazinane, enzyme system coupled with Drosophila nicotinic acetylcholine receptor, partial inactivation of neonicotinoid insecticide substrate) [Honda 2006]; thiacloprid + H2O + O2 -> ? + H2O2 (i.e. ((2Z)-3-[(6-chloropyridin-3-yl)methyl]-1,3-thiazolidin-2-ylidene)cyanamide, enzyme system coupled with Drosophila nicotinic acetylcholine receptor, little inactivation of neonicotinoid insecticide substrate) [Honda 2006]; thiamethoxam + H2O + O2 -> ? + H2O2 (i.e. (4E)-3-[(2-chloro-1,3-thiazol-5-yl)methyl]-5-methyl-N-nitro-1,3,5-oxadiazinan-4-imine, enzyme system coupled with Drosophila nicotinic acetylcholine receptor, strong inactivation of neonicotinoid insecticide substrate) [Honda 2006]; 1-nitropyrene + H2O + O2 -> ? [Garattini 2008]; all-trans retinaldehyde + H2O + O2 -> all-trans retinoic acid + H2O2 [Garattini 2008]; quinine + H2O + O2 -> ? [Garattini 2008]; retinal + O2 + H2O -> retinoic acid + H2O2 [Graessler 2007]; benzaldehyde + 2 ferricyanide + H2O -> benzoate + 2 ferrocyanide + 2 H+ [Kadam 2008]; (+)-4-(4-cyanoanilino)-5,6-dihydro-7-hydroxy-7H-cyclopenta[d]-pyrimidine + H2O + O2 -> ? (i.e. (S)-RS-8359) [Fukiya 2010]; cinchonidine + H2O + O2 -> ? (rabbit AOX1 has an extremely high Vmax value toward cinchonidine) [Fukiya 2010]; zonisamide + H2O + O2 -> ? [Fukiya 2010]; phenanthridine + H2O + O2 -> ? (activity of rabbit liver aldehyde oxidase characterized in nine water-miscible organic mixtures i.e. phosphate buffer mixed with N-N-dimethylformamide, acetonitrile, tetrahydrofuran, 1-propanol, 2-propanol, ethanol, pyridine, dioxane, and methanol) [Rashidi 2013]
Substrates and products in Oryctolagus cuniculus: methotrexate + H2O + O2 -> 7-hydroxymethotrexate + H2O2 [Choughule 2015]
Cofactors in Oryctolagus cuniculus: FAD [Sugihara 1999, Banks 1986b, Kitamura 1984b, Gormley 1983, Barber 1982, Massey 1973, Fukiya 2010]; no coenzyme Q10 [Romeo 1974]; FAD (2.03 mol per mol enzyme) [Felsted 1973]; FAD (2 mol per mol enzyme) [Rajagopalan 1968]; FAD (2.0 mol FAD per mol enzyme) [Tomita 1993]
Metals and ions in Oryctolagus cuniculus: Fe2+ [Sugihara 1999, Gormley 1983, Massey 1973]; Mo5+ [Sugihara 1999, Banks 1986a, Banks 1986b, Gormley 1983, Barber 1982, Massey 1973]; Fe2+ (Fe/S center type I and Fe/S center type II) [Barber 1982]; Fe2+ (7.92 g per mol enzyme) [Felsted 1973]; Mo5+ (0.66-1.14 g per mol enzyme) [Felsted 1973]; Fe2+ (8 g per mol enzyme) [Rajagopalan 1968]; Mo5+ (2 g per mol enzyme) [Rajagopalan 1968]; Fe (8.24 mol per mol enzyme) [Tomita 1993]; Mo (2.01 mol per mol enzyme) [Tomita 1993]
Activators (+) in Oryctolagus cuniculus: 1-hydroxyphthalazine (administration to female rabbits causes an increase in the specific activity of liver aldehyde oxidase) [Garattini 2008]; Phthalazine (administration to female rabbits causes an increase in the specific activity of liver aldehyde oxidase) [Garattini 2008]
Inhibitors (-) in Oryctolagus cuniculus: KCN [Sugihara 1999, Tatsumi 1983]; menadione [Sugihara 1999, Loo 1967]; menadione (complete inhibition at 0.05 mM) [BRENDA reference 390380]; p-dimethylaminocinnamaldehyde (effective inhibitor, more pronounced at higher pH values) [Stell 1989]; KCN (46% inhibition at 0.2 mM) [Banks 1986a]; menadione (complete inhibition of tropylium ion oxidation at 0.003 mM) [Banks 1986a]; Triton X-100 (76% inhibition at 0.0008%) [Banks 1986a]; KCN (59% inhibition at 0.2 mM) [Banks 1986b]; menadione (59% inhibition at 0.2 mM) [Banks 1986b]; N-hydroxy-2-acetylamino-biphenyl (15%, 51% and 88% inhibition at 0.001 mM, 0.01 mM and 0.1 mM respectively) [Tatsumi 1986]; N-hydroxy-2-acetylamino-fluorene (38% and 88% inhibition at 0.001 mM and 0.01 mM respectively, protection against inhibition in the presence of dithiothreitol, cysteine and glutathione, noncompetitive inhibitor) [Tatsumi 1986]; N-hydroxy-2-propionylamino-fluorene (25% and 52% inhibition at 0.001 mM and 0.01 mM respectively) [Tatsumi 1986]; N-hydroxyphenacetin (4%, 27% and 44% inhibition at 0.001 mM, 0.01 mM and 0.1 mM respectively) [Tatsumi 1986]; some purine and pyrazolo[3,4-d]pyrimidines as well as various unsustituted aglycones and some ribonucleosides of various purine analogs are also inhibitors of this enzyme [Hall 1986]; p-benzoquinone (strong inhibitor) [Kitamura 1984a]; 4'-(9-acrydinylamino)methanesulfon-m-anisidide (competitive inhibitor) [Gormley 1983]; 4'-(9-acrydinylamino)methanesulfon-o-anisidide [Gormley 1983]; 9-aminoacridine (competitive inhibitor) [Gormley 1983]; N-methylnicotinamide (competitive inhibition) [Tomita 1993]; superoxid dismutase (complete inhibition at 0.001 mM) [Tomita 1993]; chlorpromazine (0.5 mM, 48% inhibition of reaction without added electron donor) [Dick 2005]; cimetidine (0.5 mM, 50% inhibition of reaction without added electron donor) [Dick 2005]; KCN (1 mM, 18% inhibition of reaction without added electron donor) [Dick 2005]; menadione (0.2 mM, 78% inhibition of reaction without added electron donor) [Dick 2005]; Promethazine (0.5 mM, 28% inhibition of reaction without added electron donor) [Dick 2005]; Pyridine (non-linear inhibition) [Rashidi 2013]
Ki in Oryctolagus cuniculus: 0.08 mM for p-dimethylaminocinnamaldehyde (pH 9, p-aminobenzamidine oxidation) [Stell 1989]; 0.165 mM for p-dimethylaminocinnamaldehyde (pH 9, benzaldehyde oxidation) [Stell 1989]; 0.575 mM for p-dimethylaminocinnamaldehyde (pH 7, p-aminobenzamidine oxidation) [Stell 1989]; 1.04 mM for p-dimethylaminocinnamaldehyde (pH 7, benzaldehyde oxidation) [Stell 1989]; 0.0044 mM for N-hydroxy-2-acetylamino-fluorene (noncompetitive inhibitor) [Tatsumi 1986]; table of inhibitor constants for some purine and pyrazolo[3,4-d]pyrimidines as well as of various unsubstituted aglycones and some ribonucleosides of various purine analogs [Hall 1986]; 0.00006 mM for 4'-(9-acrydinylamino)methanesulfon-m-anisidide (competitive inhibitor) [Gormley 1983]; 0.0006 mM for 4'-(9-acrydinylamino)methanesulfon-o-anisidide (competitive inhibitor) [Gormley 1983]; 0.003 mM for 9-aminoacridine (competitive inhibitor) [Gormley 1983]; 0.005 mM for menadione [Loo 1967]; 2.1 mM for N-methylnicotinamide [Tomita 1993]

References:
[Sugihara 1999] Sugihara, K.; Katsuma, Y.; Tanaka, C.; Kitamura, S. Purification and some properties of hamster liver aldehyde oxidase (1999), Biol. Pharm. Bull., 22, 1246-1248.
[BRENDA reference 390380] BRENDA reference 390380 
[Stell 1989] Stell, J.G.P.; Warne, A.J.; Lee-Woolley, C. Purification of rabbit liver aldehyde oxidase by affinity chromatography on benzamidine sepharose 6B (1989), J. Chromatogr., 475, 363-372.
[Tatsumi 1987] Tatsumi, K.; Ishigai, M. Oxime-metabolizing activity of liver aldehyde oxidase (1987), Arch. Biochem. Biophys., 253, 413-418.
[Banks 1986a] Banks, R.B.; Barnett, S.D. Tropylium tetrafluoroborate, a novel substrate for aldehyde oxidase (1986), Biochem. Biophys. Res. Commun., 140, 609-615.
[Yoshihara 1986] Yoshihara, S.; Tatsumi, K. Kinetic and inhibition studies on reduction of diphenyl sulfoxide by guinea pig liver aldehyde oxidase (1986), Arch. Biochem. Biophys., 249, 8-14.
[Banks 1986b] Banks, R.B.; Cooke, R.T. Chromate reduction by rabbit liver aldehyde oxidase (1986), Biochem. Biophys. Res. Commun., 137, 8-14.
[Tatsumi 1986] Tatsumi, K.; Kitamura, S. N-Hydroxy-2-acetylaminofluorene as effective inhibitor of aldehyde oxidase (1986), Biochem. Biophys. Res. Commun., 138, 312-317.
[Hall 1986] Hall, W.W.; Krenitsky, T.A. Aldehyde oxidase from rabbit liver: specificity toward purines and their analogs (1986), Arch. Biochem. Biophys., 251, 36-46.
[Yoshihara 1985] Yoshihara, S.; Tatsumi, K. Guinea pig liver aldehyde oxidase as a sulfoxide reductase: its purification and characterization (1985), Arch. Biochem. Biophys., 242, 213-224.
[Thomas 1985] Thomas, H.G.; Silverman, D.N. Oxidation in H2O and D2O of 6-ethyl-5H-dibenz(c,e)azepine and 1-methylnicotinamide by aldehyde oxidase from rabbit liver (1985), Arch. Biochem. Biophys., 241, 649-655.
[Angelino 1985] Angelino, S.A.G.F.; Muller, F.; Van der Plas, H.C. Purification and immobilization of rabbit liver aldehyde oxidase (1985), Biotechnol. Bioeng., 27, 447-455.
[Kitamura 1984a] Kitamura, S.; Tatsumi, K. Involvement of liver aldehyde oxidase in the reduction of nicotinamide N-oxide (1984), Biochem. Biophys. Res. Commun., 120, 602-606.
[Kitamura 1984b] Kitamura, S.; Tatsumi, K. Reduction of tertiary amine N-oxides by liver preparations: function of aldehyde oxidase as a major N-oxide reductase (1984), Biochem. Biophys. Res. Commun., 121, 749-754.
[Taylor 1984] Taylor, S.M.; Stubley-Beedham, C.; Stell, J.G.P. Simultaneous formation of 2- and 4-quinolones from quinolinium cations catalysed by aldehyde oxidase (1984), Biochem. J., 220, 67-74.
[Tatsumi 1983] Tatsumi, K.; Kitamura, S.; Yamada, H. Sulfoxide reductase activity of liver aldehyde oxidase (1983), Biochim. Biophys. Acta, 747, 86-92.
[Gormley 1983] Gormley, P.E.; Rossitch, E.; D'Anna, M.E.; Cysyk, R. An extremely potent anilinoacridine inhibitor of aldehyde oxidase (1983), Biochem. Biophys. Res. Commun., 116, 759-764.
[Barber 1982] Barber, M.J.; Coughlan, M.P.; Rajagopalan, K.V.; Siegel, L.M. Properties of the prosthetic groups of rabbit liver aldehyde oxidase: a comparison of molybdenum hydroxylase enzymes (1982), Biochemistry, 21, 3561-3568.
[Badwey 1981] Badwey, J.A.; Robinson, J.M.; Karnovsky, M.J.; Karnovsky, M.L. Superoxide production by an unusual aldehyde oxidase in guinea pig granulocytes. Characterization and cytochemical localization (1981), J. Biol. Chem., 256, 3479-3486.
[Brandänge 1979] Brandänge, S.; Lindblom, L. The enzyme aldehyde oxidase is an iminium oxidase. Reaction with nicotine delta 1(5) iminium ion (1979), Biochem. Biophys. Res. Commun., 91, 991-996.
[Romeo 1974] Romeo, J.; Pinphanichakarn, V.; Iwamoto, Y.; Folkers, K. Absence of coenzyme Q10 as an intrinsic component of aldehyde oxidase (1974), Biochem. Biophys. Res. Commun., 59, 1286-1291.
[Felsted 1973] Felsted, R.L.; Chu, A.E.Y.; Chaykin, S. Purification and properties of the aldehyde oxidases from hog and rabbit livers (1973), J. Biol. Chem., 248, 2580-2587.
[Massey 1973] Massey, V. Iron-sulfur flavoprotein hydrolases (1973), Iron-Sulfur Proteins (Lovenberg, W. , ed. ), 1, 301-360.
[Krenitsky 1972] Krenitsky, T.A.; Neil, S.M.; Elion, G.B.; Hitchings, G.H. A comparison of the specificities of xanthine oxidase and aldehyde oxidase (1972), Arch. Biochem. Biophys., 150, 585-599.
[Arneson 1970] Arneson, R.M. Substrate-induced chemiluminescence of xanthine oxidase and aldehyde oxidase (1970), Arch. Biochem. Biophys., 136, 352-360.
[Rajagopalan 1968] Rajagopalan, K.V.; Handler, P. Aldehyde oxidase (1968), Methods Enzymol., 9, 364-368.
[Loo 1967] Loo, T.L.; Lim, C.; Johns, D.G. Enzymic hydroxylation of 6-methylthiopurine by hepatic aldehyde oxidase (1967), Biochim. Biophys. Acta, 134, 467-469.
[Huang 1999] Huang, D.Y.; Furukawa, A.; Ichikawa, Y. Molecular cloning of retinal oxidase/aldehyde oxidase cDNAs from rabbit and mouse livers and functional expression of recombinant mouse retinal oxidase cDNA in E. coli (1999), Arch. Biochem. Biophys., 364, 264-272.
[Tomita 1993] Tomita, S.; Tsujita, M.; Ichikawa, Y. Retinal oxidase is identical to aldehyde oxidase (1993), FEBS Lett., 336, 272-274.
[Panoutsopoulos 2004a] Panoutsopoulos, G.I.; Beedham, C. Kinetics and specificity of guinea pig liver aldehyde oxidase and bovine milk xanthine oxidase towards substituted benzaldehydes (2004), Acta Biochim. Pol., 51, 649-663.
[Panoutsopoulos 2004b] Panoutsopoulos, G.I.; Beedham, C. Enzymatic oxidation of phthalazine with guinea pig liver aldehyde oxidase and liver slices: inhibition by isovanillin (2004), Acta Biochim. Pol., 51, 943-951.
[Saieed 2006] Saieed, P.; Reza, R.M.; Abbas, D.; Seyyedvali, R.; Aliasghar, H. Inhibitory effects of Ruta graveolens L. extract on guinea pig liver aldehyde oxidase. [Erratum to document cited in CA144:381924] (2006), Chem. Pharm. Bull., 54, 925.
[Dick 2005] Dick, R.A.; Kanne, D.B.; Casida, J.E. Identification of aldehyde oxidase as the neonicotinoid nitroreductase (2005), Chem. Res. Toxicol., 18, 317-323.
[Al-Omar 2005a] Al-Omar, M.A.; Al-Rashood, S.T.; El-Subbagh, H.I.; Abdel Hamide, S.G. Interaction of 2-thio-4-oxo-quinazoline derivatives with guinea pig liver molybdenum hydroxylases, xanthine oxidase and aldehyde oxidase (2005), J. Biol. Sci., 5, 370-378.
[Al-Omar 2005b] Al-Omar, M.A.; Al-Arifi, M.N. Comparative effects of scopoletin and menadione on aldehyde oxidase activity of guinea pig liver (2005), J. Biol. Sci., 5, 525-531.
[Al-Omar 2005c] Al-Omar, M.A. Effect of 2-hydroxy-1, 4-naphthoquinone, a natural dye of Henna, on aldehyde oxidase activity in guinea pig liver (2005), J. Med. Sci., 5, 163-168.
[Al-Omar 2005d] Al-Omar, M.A. In vitro inhibitory effect of quinolinic acid on aldehyde oxidase activity of guinea pig liver: A proposed mechanism (2005), Saudi Pharm. J., 13, 164-170.
[Honda 2006] Honda, H.; Tomizawa, M.; Casida, J.E. Neo-nicotinoid metabolic activation and inactivation established with coupled nicotinic receptor-CYP3A4 and -aldehyde oxidase systems (2006), Toxicol. Lett., 161, 108-114.
[Garattini 2008] Garattini, E.; Fratelli, M.; Terao, M. Mammalian aldehyde oxidases: genetics, evolution and biochemistry (2008), Cell. Mol. Life Sci., 65, 1019-1048.
[Rashidi 2007] Rashidi, M.R.; Beedham, C.; Smith, J.S.; Davaran, S. In vitro study of 6-mercaptopurine oxidation catalysed by aldehyde oxidase and xanthine oxidase (2007), Drug Metab. Pharmacokinet., 22, 299-306.
[Graessler 2007] Graessler, J.; Fischer, S. The dual substrate specificity of aldehyde oxidase 1 for retinal and acetaldehyde and its role in ABCA1 mediated efflux (2007), Horm. Metab. Res., 39, 775-776.
[Kadam 2008] Kadam, R.; Iyer, K. Isolation of liver aldehyde oxidase containing fractions from different animals and determination of kinetic parameters for benzaldehyde (2008), Indian J. Pharm. Sci., 70, 85-88.
[Pirouzpanah 2009] Pirouzpanah, S.; Hanaee, J.; Razavieh, S.V.; Rashidi, M.R. Inhibitory effects of flavonoids on aldehyde oxidase activity (2009), J. Enzyme Inhib. Med. Chem., 24, 14-21.
[Fukiya 2010] Fukiya, K.; Itoh, K.; Yamaguchi, S.; Kishiba, A.; Adachi, M.; Watanabe, N.; Tanaka, Y. A single amino acid substitution confers high cinchonidine oxidation activity comparable with that of rabbit to monkey aldehyde oxidase 1 (2010), Drug Metab. Dispos., 38, 302-307.
[Rashidi 2013] Rashidi, M.R.; Dehghany, M.; Dehghan, G.; Jouyban, A.; Faridi, A. Aldehyde oxidase activity and stability in water-miscible organic solvents (2013), Appl. Biochem. Biotechnol., 169, 901-910.
[Choughule 2015] Choughule, K.V.; Joswig-Jones, C.A.; Jones, J.P. Interspecies differences in the metabolism of methotrexate: An insight into the active site differences between human and rabbit aldehyde oxidase (2015), Biochem. Pharmacol., 96, 288-295.
[Siah 2016] Siah, M.; Farzaei, M.H.; Ashrafi-Kooshk, M.R.; Adibi, H.; Arab, S.S.; Rashidi, M.R.; Khodarahmi, R. Inhibition of guinea pig aldehyde oxidase activity by different flavonoid compounds: An in vitro study (2016), Bioorg. Chem., 64, 74-84.